Cholesterol metabolism: steps and enzymes across species

Class: Steroid metabolism. Curated in 35 organisms.

Members:
- Cytochrome P450 1A2 (EC 1.14.14.1, 4.2.1.152), 13 proteins: an organic molecule + reduced [NADPH--hemoprotein reductase] + O2 = an alcohol + oxidized [NADPH--hemoprotein reductase] + H2O + H(+); 17beta-estradiol + reduced [NADPH--hemoprotein reductase] + O2 = 2-hydroxy-17beta-estradiol + oxidized [NADPH--hemoprotein reductase] + H2O + H(+); 17beta-estradiol + reduced [NADPH--hemoprotein reductase] + O2 = 4-hydroxy-17beta-estradiol + oxidized [NADPH--hemoprotein reductase] + H2O + H(+); estrone + reduced [NADPH--hemoprotein reductase] + O2 = 2-hydroxyestrone + oxidized [NADPH--hemoprotein reductase] + H2O + H(+); estrone + reduced [NADPH--hemoprotein reductase] + O2 = 4-hydroxyestrone + oxidized [NADPH--hemoprotein reductase] + H2O + H(+); cholesterol + reduced [NADPH--hemoprotein reductase] + O2 = 25-hydroxycholesterol + oxidized [NADPH--hemoprotein reductase] + H2O + H(+); all-trans-retinol + reduced [NADPH--hemoprotein reductase] + O2 = all-trans-retinal + oxidized [NADPH--hemoprotein reductase] + 2 H2O + H(+); all-trans-retinal + reduced [NADPH--hemoprotein reductase] + O2 = all-trans-retinoate + oxidized [NADPH--hemoprotein reductase] + H2O + 2 H(+); (5Z,8Z,11Z,14Z)-eicosatetraenoate + reduced [NADPH--hemoprotein reductase] + O2 = (14R,15S)-epoxy-(5Z,8Z,11Z)-eicosatrienoate + oxidized [NADPH--hemoprotein reductase] + H2O + H(+); (5Z,8Z,11Z,14Z)-eicosatetraenoate + reduced [NADPH--hemoprotein reductase] + O2 = (14S,15R)-epoxy-(5Z,8Z,11Z)-eicosatrienoate + oxidized [NADPH--hemoprotein reductase] + H2O + H(+); (5Z,8Z,11Z,14Z,17Z)-eicosapentaenoate + reduced [NADPH--hemoprotein reductase] + O2 = (17R,18S)-epoxy-(5Z,8Z,11Z,14Z)-eicosatetraenoate + oxidized [NADPH--hemoprotein reductase] + H2O + H(+); (4Z,7Z,10Z,13Z,16Z,19Z)-docosahexaenoate + reduced [NADPH--hemoprotein reductase] + O2 = (19R,20S)-epoxy-(4Z,7Z,10Z,13Z,16Z)-docosapentaenoate + oxidized [NADPH--hemoprotein reductase] + H2O + H(+); (5S)-hydroperoxy-(6E,8Z,11Z,14Z)-eicosatetraenoate = 5-oxo-(6E,8Z,11Z,14Z)-eicosatetraenoate + H2O; (12S)-hydroperoxy-(5Z,8Z,10E,14Z)-eicosatetraenoate = 12-oxo-(5Z,8Z,10E,14Z)-eicosatetraenoate + H2O; (15S)-hydroperoxy-(5Z,8Z,11Z,13E)-eicosatetraenoate = 15-oxo-(5Z,8Z,11Z,13E)-eicosatetraenoate + H2O; (13S)-hydroperoxy-(9Z,11E)-octadecadienoate = 13-oxo-(9Z,11E)-octadecadienoate + H2O; (5Z,8Z,11Z,14Z)-eicosatetraenoate + reduced [NADPH--hemoprotein reductase] + O2 = 13-hydroxy-(5Z,8Z,11Z,14Z)-eicosatetraenoate + oxidized [NADPH--hemoprotein reductase] + H2O + H(+); (5Z,8Z,11Z,14Z)-eicosatetraenoate + reduced [NADPH--hemoprotein reductase] + O2 = 19-hydroxy-(5Z,8Z,11Z,14Z)-eicosatetraenoate + oxidized [NADPH--hemoprotein reductase] + H2O + H(+); (9Z,12Z)-octadecadienoate + reduced [NADPH--hemoprotein reductase] + O2 = 11-hydroxy-(9Z,12Z)-octadecadienoate + oxidized [NADPH--hemoprotein reductase] + H2O + H(+)
- Steroidogenic acute regulatory protein, mitochondrial, 12 proteins: cholesterol(in) = cholesterol(out)
- Cholesterol side-chain cleavage enzyme, mitochondrial (EC 1.14.15.6), 11 proteins: 6 reduced [adrenodoxin] + cholesterol + 3 O2 + 6 H(+) = 4-methylpentanal + pregnenolone + 6 oxidized [adrenodoxin] + 4 H2O; 2 reduced [adrenodoxin] + cholesterol + O2 + 2 H(+) = (22R)-hydroxycholesterol + 2 oxidized [adrenodoxin] + H2O; (22R)-hydroxycholesterol + 2 reduced [adrenodoxin] + O2 + 2 H(+) = (20R,22R)-20,22-dihydroxycholesterol + 2 oxidized [adrenodoxin] + H2O; (20R,22R)-20,22-dihydroxycholesterol + 2 reduced [adrenodoxin] + O2 + 2 H(+) = 4-methylpentanal + pregnenolone + 2 oxidized [adrenodoxin] + 2 H2O
- Lysosomal acid glucosylceramidase (EC 3.2.1.45, 2.4.1.-, 3.2.1.-, 3.2.1.46), 6 proteins: a beta-D-glucosyl-(1<->1')-N-acylsphing-4-enine + H2O = an N-acylsphing-4-enine + D-glucose; a beta-D-galactosyl-(1<->1')-N-acylsphing-4-enine + H2O = D-galactose + an N-acylsphing-4-enine; cholesteryl 3-beta-D-glucoside + H2O = cholesterol + D-glucose; a beta-D-glucosyl-(1<->1')-N-acylsphing-4-enine + cholesterol = cholesteryl 3-beta-D-glucoside + an N-acylsphing-4-enine; beta-D-glucosyl-N-(9Z-octadecenoyl)-sphing-4E-enine + cholesterol = N-(9Z-octadecenoyl)-sphing-4-enine + cholesteryl 3-beta-D-glucoside; beta-D-glucosyl-N-octanoylsphing-4E-enine + cholesterol = N-octanoylsphing-4-enine + cholesteryl 3-beta-D-glucoside; beta-D-glucosyl-N-dodecanoylsphing-4-enine + cholesterol = N-dodecanoylsphing-4-enine + cholesteryl 3-beta-D-glucoside; beta-D-glucosyl-(1<->1)-N-octadecanoylsphing-4-enine + cholesterol = cholesteryl 3-beta-D-glucoside + N-octadecanoylsphing-4-enine; beta-D-glucosyl-(1<->1')-N-(15Z-tetracosenoyl)-sphing-4-enine + cholesterol = N-(15Z-tetracosenoyl)-sphing-4-enine + cholesteryl 3-beta-D-glucoside; a beta-D-galactosyl-(1<->1')-N-acylsphing-4-enine + cholesterol = cholesteryl 3-beta-D-galactoside + an N-acylsphing-4-enine; 1-(beta-D-galactosyl)-N-dodecanoylsphing-4-enine + cholesterol = cholesteryl 3-beta-D-galactoside + N-dodecanoylsphing-4-enine; a beta-D-xylosyl-(1<->1')-N-acylsphing-4-enine + cholesterol = cholesteryl 3-beta-D-xyloside + an N-acylsphing-4-enine; beta-D-xylosyl-(1<->1')-N-(9Z-octadecenoyl)-sphing-4-enine + cholesterol = cholesteryl 3-beta-D-xyloside + N-(9Z-octadecenoyl)-sphing-4-enine
- Medium/long-chain-fatty-acid--CoA/3-oxocholest-4-en-26-oate--CoA ligase (EC 6.2.1.2, 6.2.1.3, 6.2.1.42), 5 proteins: a medium-chain fatty acid + ATP + CoA = a medium-chain fatty acyl-CoA + AMP + diphosphate; a long-chain fatty acid + ATP + CoA = a long-chain fatty acyl-CoA + AMP + diphosphate; (25S)-3-oxocholest-4-en-26-oate + ATP + CoA = (25S)-3-oxocholest-4-en-26-oyl-CoA + AMP + diphosphate
- Cytochrome P450 2D6 (EC 1.14.14.-), 3 proteins: (5Z,8Z,11Z,14Z)-eicosatetraenoate + reduced [NADPH--hemoprotein reductase] + O2 = (8R,9S)-epoxy-(5Z,11Z,14Z)-eicosatrienoate + oxidized [NADPH--hemoprotein reductase] + H2O + H(+); (5Z,8Z,11Z,14Z)-eicosatetraenoate + reduced [NADPH--hemoprotein reductase] + O2 = (11R,12S)-epoxy-(5Z,8Z,14Z)-eicosatrienoate + oxidized [NADPH--hemoprotein reductase] + H2O + H(+); (5Z,8Z,11Z,14Z)-eicosatetraenoate + reduced [NADPH--hemoprotein reductase] + O2 = (14S,15R)-epoxy-(5Z,8Z,11Z)-eicosatrienoate + oxidized [NADPH--hemoprotein reductase] + H2O + H(+); N-(5Z,8Z,11Z,14Z-eicosatetraenoyl)-ethanolamine + reduced [NADPH--hemoprotein reductase] + O2 = N-(8,9-epoxy-5Z,11Z,14Z-eicosatrienoyl)-ethanolamine + oxidized [NADPH--hemoprotein reductase] + H2O + H(+); N-(5Z,8Z,11Z,14Z-eicosatetraenoyl)-ethanolamine + reduced [NADPH--hemoprotein reductase] + O2 = N-(11,12-epoxy-5Z,8Z,14Z-eicosatrienoyl)-ethanolamine + oxidized [NADPH--hemoprotein reductase] + H2O + H(+); N-(5Z,8Z,11Z,14Z-eicosatetraenoyl)-ethanolamine + reduced [NADPH--hemoprotein reductase] + O2 = N-(14,15-epoxy-5Z,8Z,11Z-eicosatrienoyl)-ethanolamine + oxidized [NADPH--hemoprotein reductase] + H2O + H(+); N-(5Z,8Z,11Z,14Z-eicosatetraenoyl)-ethanolamine + reduced [NADPH--hemoprotein reductase] + O2 = N-(20-hydroxy-5Z,8Z,11Z,14Z-eicosatetraenoyl)-ethanolamine + oxidized [NADPH--hemoprotein reductase] + H2O + H(+); (5Z,8Z,11Z,14Z,17Z)-eicosapentaenoate + reduced [NADPH--hemoprotein reductase] + O2 = (17S,18R)-epoxy-(5Z,8Z,11Z,14Z)-eicosatetraenoate + oxidized [NADPH--hemoprotein reductase] + H2O + H(+); (4Z,7Z,10Z,13Z,16Z,19Z)-docosahexaenoate + reduced [NADPH--hemoprotein reductase] + O2 = (19R,20S)-epoxy-(4Z,7Z,10Z,13Z,16Z)-docosapentaenoate + oxidized [NADPH--hemoprotein reductase] + H2O + H(+); (4Z,7Z,10Z,13Z,16Z,19Z)-docosahexaenoate + reduced [NADPH--hemoprotein reductase] + O2 = (19S,20R)-epoxy-(4Z,7Z,10Z,13Z,16Z)-docosapentaenoate + oxidized [NADPH--hemoprotein reductase] + H2O + H(+); cholesterol + reduced [NADPH--hemoprotein reductase] + O2 = 25-hydroxycholesterol + oxidized [NADPH--hemoprotein reductase] + H2O + H(+); all-trans-retinol + reduced [NADPH--hemoprotein reductase] + O2 = all-trans-retinal + oxidized [NADPH--hemoprotein reductase] + 2 H2O + H(+)
- Non-lysosomal glucosylceramidase (EC 3.2.1.45, 2.4.1.-, 3.2.1.-, 3.2.1.46), 3 proteins: a beta-D-glucosyl-(1<->1')-N-acylsphing-4-enine + H2O = an N-acylsphing-4-enine + D-glucose; a beta-D-galactosyl-(1<->1')-N-acylsphing-4-enine + H2O = D-galactose + an N-acylsphing-4-enine; beta-D-glucosyl-(1->3)-O-lithocholate + H2O = lithocholate + D-glucose; beta-D-glucosyl-(1->3)-O-chenodeoxycholate + H2O = chenodeoxycholate + D-glucose; a di-trans,poly-cis-dolichyl beta-D-glucosyl phosphate + chenodeoxycholate = beta-D-glucosyl-(1->3)-O-chenodeoxycholate + a di-trans,poly-cis-dolichyl phosphate + H(+); octyl beta-D-glucose + chenodeoxycholate = beta-D-glucosyl-(1->3)-O-chenodeoxycholate + octan-1-ol; cholesteryl 3-beta-D-glucoside + H2O = cholesterol + D-glucose; a beta-D-glucosyl-(1<->1')-N-acylsphing-4-enine + cholesterol = cholesteryl 3-beta-D-glucoside + an N-acylsphing-4-enine; beta-D-glucosyl-N-(9Z-octadecenoyl)-sphing-4E-enine + cholesterol = N-(9Z-octadecenoyl)-sphing-4-enine + cholesteryl 3-beta-D-glucoside; a beta-D-galactosyl-(1<->1')-N-acylsphing-4-enine + cholesterol = cholesteryl 3-beta-D-galactoside + an N-acylsphing-4-enine; 1-(beta-D-galactosyl)-N-dodecanoylsphing-4-enine + cholesterol = cholesteryl 3-beta-D-galactoside + N-dodecanoylsphing-4-enine
- Iron-dependent extradiol dioxygenase (EC 1.13.11.25), 3 proteins: 3,4-dihydroxy-9,10-secoandrosta-1,3,5(10)-triene-9,17-dione + O2 = (1E,2Z)-3-hydroxy-5,9,17-trioxo-4,5:9,10-disecoandrosta-1(10),2-dien-4-oate + H(+)
- Steroidogenic acute regulatory protein, 2 proteins: cholesterol(in) = cholesterol(out)
- Cholesterol 16,22-dihydroxylase CYP90G4 (EC 1.14.14.-), 2 proteins: cholesterol + 2 reduced [NADPH--hemoprotein reductase] + 2 O2 = (16S,22S)-dihydroxycholesterol + 2 oxidized [NADPH--hemoprotein reductase] + 2 H2O + 2 H(+)
- Cytochrome P450 CYP72A616 (EC 1.14.14.-), 1 protein
- Cholesterol 22-hydroxylase CYP90B27 (EC 1.14.14.-), 1 protein: cholesterol + reduced [NADPH--hemoprotein reductase] + O2 = (22R)-hydroxycholesterol + oxidized [NADPH--hemoprotein reductase] + H2O + H(+)
- Cholesterol 22-monohydroxylase CYP90B52 (EC 1.14.14.-), 1 protein: cholesterol + reduced [NADPH--hemoprotein reductase] + O2 = (22S)-22-hydroxycholesterol + oxidized [NADPH--hemoprotein reductase] + H2O + H(+)
- Cytochrome P450 CYP94D108 (EC 1.14.14.-), 1 protein
- Cytochrome P450 CYP94D109 (EC 1.14.14.-), 1 protein
- Cytochrome P450 CYP72A613 (EC 1.14.14.-), 1 protein
- Cytochrome P450 CYP82J17 (EC 1.14.14.-), 1 protein
- Cholesterol 22-monohydroxylase CYP90B51 (EC 1.14.14.-), 1 protein: cholesterol + reduced [NADPH--hemoprotein reductase] + O2 = (22S)-22-hydroxycholesterol + oxidized [NADPH--hemoprotein reductase] + H2O + H(+)
- Cytochrome P450 2C9 (EC 1.14.14.1, 1.14.14.53, 1.14.14.51, 1.14.14.52), 1 protein: an organic molecule + reduced [NADPH--hemoprotein reductase] + O2 = an alcohol + oxidized [NADPH--hemoprotein reductase] + H2O + H(+); (5Z,8Z,11Z,14Z)-eicosatetraenoate + reduced [NADPH--hemoprotein reductase] + O2 = (8R,9S)-epoxy-(5Z,11Z,14Z)-eicosatrienoate + oxidized [NADPH--hemoprotein reductase] + H2O + H(+); (5Z,8Z,11Z,14Z)-eicosatetraenoate + reduced [NADPH--hemoprotein reductase] + O2 = (8S,9R)-epoxy-(5Z,11Z,14Z)-eicosatrienoate + oxidized [NADPH--hemoprotein reductase] + H2O + H(+); (5Z,8Z,11Z,14Z)-eicosatetraenoate + reduced [NADPH--hemoprotein reductase] + O2 = (11R,12S)-epoxy-(5Z,8Z,14Z)-eicosatrienoate + oxidized [NADPH--hemoprotein reductase] + H2O + H(+); (5Z,8Z,11Z,14Z)-eicosatetraenoate + reduced [NADPH--hemoprotein reductase] + O2 = (11S,12R)-epoxy-(5Z,8Z,14Z)-eicosatrienoate + oxidized [NADPH--hemoprotein reductase] + H2O + H(+); (5Z,8Z,11Z,14Z)-eicosatetraenoate + reduced [NADPH--hemoprotein reductase] + O2 = (14R,15S)-epoxy-(5Z,8Z,11Z)-eicosatrienoate + oxidized [NADPH--hemoprotein reductase] + H2O + H(+); (5Z,8Z,11Z,14Z)-eicosatetraenoate + reduced [NADPH--hemoprotein reductase] + O2 = (14S,15R)-epoxy-(5Z,8Z,11Z)-eicosatrienoate + oxidized [NADPH--hemoprotein reductase] + H2O + H(+); (5Z,8Z,11Z,14Z,17Z)-eicosapentaenoate + reduced [NADPH--hemoprotein reductase] + O2 = 8,9-epoxy-(5Z,11Z,14Z,17Z)-eicosatetraenoate + oxidized [NADPH--hemoprotein reductase] + H2O + H(+); (5Z,8Z,11Z,14Z,17Z)-eicosapentaenoate + reduced [NADPH--hemoprotein reductase] + O2 = 11,12-epoxy-(5Z,8Z,14Z,17Z)-eicosatetraenoate + oxidized [NADPH--hemoprotein reductase] + H2O + H(+); (5Z,8Z,11Z,14Z,17Z)-eicosapentaenoate + reduced [NADPH--hemoprotein reductase] + O2 = 14,15-epoxy-(5Z,8Z,11Z,17Z)-eicosatetraenoate + oxidized [NADPH--hemoprotein reductase] + H2O + H(+); (5Z,8Z,11Z,14Z,17Z)-eicosapentaenoate + reduced [NADPH--hemoprotein reductase] + O2 = (17R,18S)-epoxy-(5Z,8Z,11Z,14Z)-eicosatetraenoate + oxidized [NADPH--hemoprotein reductase] + H2O + H(+); cholesterol + reduced [NADPH--hemoprotein reductase] + O2 = 25-hydroxycholesterol + oxidized [NADPH--hemoprotein reductase] + H2O + H(+); 17beta-estradiol + reduced [NADPH--hemoprotein reductase] + O2 = 2-hydroxy-17beta-estradiol + oxidized [NADPH--hemoprotein reductase] + H2O + H(+); estrone + reduced [NADPH--hemoprotein reductase] + O2 = 2-hydroxyestrone + oxidized [NADPH--hemoprotein reductase] + H2O + H(+); (5Z,8Z,11Z,14Z)-eicosatetraenoate + reduced [NADPH--hemoprotein reductase] + O2 = (11R)-hydroxy-(5Z,8Z,12E,14Z)-eicosatetraenoate + oxidized [NADPH--hemoprotein reductase] + H2O + H(+); (5Z,8Z,11Z,14Z)-eicosatetraenoate + reduced [NADPH--hemoprotein reductase] + O2 = (12R)-hydroxy-(5Z,8Z,10E,14Z)-eicosatetraenoate + oxidized [NADPH--hemoprotein reductase] + H2O + H(+); (5Z,8Z,11Z,14Z)-eicosatetraenoate + reduced [NADPH--hemoprotein reductase] + O2 = (15R)-hydroxy-(5Z,8Z,11Z,13E)-eicosatetraenoate + oxidized [NADPH--hemoprotein reductase] + H2O + H(+); (5Z,8Z,11Z,14Z)-eicosatetraenoate + reduced [NADPH--hemoprotein reductase] + O2 = 10-hydroxy-(5Z,8Z,11Z,14Z)-eicosatetraenoate + oxidized [NADPH--hemoprotein reductase] + H2O + H(+); (9Z,12Z)-octadecadienoate + reduced [NADPH--hemoprotein reductase] + O2 = (13R)-hydroxy-(9Z,11E)-octadecadienoate + oxidized [NADPH--hemoprotein reductase] + H2O + H(+); (9Z,12Z)-octadecadienoate + reduced [NADPH--hemoprotein reductase] + O2 = (9R)-hydroxy-(10E,12Z)-octadecadienoate + oxidized [NADPH--hemoprotein reductase] + H2O + H(+); (5Z,8Z,11Z,14Z)-eicosatetraenoate + reduced [NADPH--hemoprotein reductase] + O2 = 19-hydroxy-(5Z,8Z,11Z,14Z)-eicosatetraenoate + oxidized [NADPH--hemoprotein reductase] + H2O + H(+); (5Z,8Z,11Z,14Z)-eicosatetraenoate + reduced [NADPH--hemoprotein reductase] + O2 = 13(S)-hydroxy-(5Z,8Z,11Z,14Z)-eicosatetraenoate + oxidized [NADPH--hemoprotein reductase] + H2O + H(+); (5Z,8Z,11Z,14Z)-eicosatetraenoate + reduced [NADPH--hemoprotein reductase] + O2 = 14,15-epoxy-(5Z,8Z,11Z)-eicosatrienoate + oxidized [NADPH--hemoprotein reductase] + H2O + H(+); (5Z,8Z,11Z,14Z)-eicosatetraenoate + reduced [NADPH--hemoprotein reductase] + O2 = 11,12-epoxy-(5Z,8Z,14Z)-eicosatrienoate + oxidized [NADPH--hemoprotein reductase] + H2O + H(+); (5Z,8Z,11Z,14Z)-eicosatetraenoate + reduced [NADPH--hemoprotein reductase] + O2 = 13-hydroxy-(5Z,8Z,11Z,14Z)-eicosatetraenoate + oxidized [NADPH--hemoprotein reductase] + H2O + H(+); (4R)-limonene + reduced [NADPH--hemoprotein reductase] + O2 = (1R,5S)-carveol + oxidized [NADPH--hemoprotein reductase] + H2O + H(+); (4S)-limonene + reduced [NADPH--hemoprotein reductase] + O2 = (1S,5R)-carveol + oxidized [NADPH--hemoprotein reductase] + H2O + H(+); (4S)-limonene + reduced [NADPH--hemoprotein reductase] + O2 = (4S)-perillyl alcohol + oxidized [NADPH--hemoprotein reductase] + H2O + H(+)
- Cytochrome P450 3A4 (EC 1.14.14.1, 1.14.14.56, 1.14.14.73, 1.14.14.55), 1 protein: an organic molecule + reduced [NADPH--hemoprotein reductase] + O2 = an alcohol + oxidized [NADPH--hemoprotein reductase] + H2O + H(+); 17beta-estradiol + reduced [NADPH--hemoprotein reductase] + O2 = 2-hydroxy-17beta-estradiol + oxidized [NADPH--hemoprotein reductase] + H2O + H(+); 17beta-estradiol + reduced [NADPH--hemoprotein reductase] + O2 = 4-hydroxy-17beta-estradiol + oxidized [NADPH--hemoprotein reductase] + H2O + H(+); 17beta-estradiol + reduced [NADPH--hemoprotein reductase] + O2 = 16alpha,17beta-estriol + oxidized [NADPH--hemoprotein reductase] + H2O + H(+); 17beta-estradiol + reduced [NADPH--hemoprotein reductase] + O2 = 16beta,17beta-estriol + oxidized [NADPH--hemoprotein reductase] + H2O + H(+); estrone + reduced [NADPH--hemoprotein reductase] + O2 = 2-hydroxyestrone + oxidized [NADPH--hemoprotein reductase] + H2O + H(+); estrone + reduced [NADPH--hemoprotein reductase] + O2 = 4-hydroxyestrone + oxidized [NADPH--hemoprotein reductase] + H2O + H(+); estrone + reduced [NADPH--hemoprotein reductase] + O2 = 16alpha-hydroxyestrone + oxidized [NADPH--hemoprotein reductase] + H2O + H(+); testosterone + reduced [NADPH--hemoprotein reductase] + O2 = 1beta-hydroxytestosterone + oxidized [NADPH--hemoprotein reductase] + H2O + H(+); testosterone + reduced [NADPH--hemoprotein reductase] + O2 = 2beta-hydroxytestosterone + oxidized [NADPH--hemoprotein reductase] + H2O + H(+); testosterone + reduced [NADPH--hemoprotein reductase] + O2 = 6beta,17beta-dihydroxyandrost-4-en-3-one + oxidized [NADPH--hemoprotein reductase] + H2O + H(+); testosterone + reduced [NADPH--hemoprotein reductase] + O2 = 11beta,17beta-dihydroxyandrost-4-ene-3-one + oxidized [NADPH--hemoprotein reductase] + H2O + H(+); 17beta-hydroxy-5alpha-androstan-3-one + reduced [NADPH--hemoprotein reductase] + O2 = 17beta,18-dihydroxy-3-oxo-5alpha-androstanone + oxidized [NADPH--hemoprotein reductase] + H2O + H(+); 17beta-hydroxy-5alpha-androstan-3-one + reduced [NADPH--hemoprotein reductase] + O2 = 17beta,19-dihydroxy-3-oxo-5alpha-androstanone + oxidized [NADPH--hemoprotein reductase] + H2O + H(+); androst-4-ene-3,17-dione + reduced [NADPH--hemoprotein reductase] + O2 = 6beta-hydroxyandrost-4-ene-3,17-dione + oxidized [NADPH--hemoprotein reductase] + H2O + H(+); progesterone + reduced [NADPH--hemoprotein reductase] + O2 = 6beta-hydroxyprogesterone + oxidized [NADPH--hemoprotein reductase] + H2O + H(+); progesterone + reduced [NADPH--hemoprotein reductase] + O2 = 16alpha-hydroxyprogesterone + oxidized [NADPH--hemoprotein reductase] + H2O + H(+); cortisone + reduced [NADPH--hemoprotein reductase] + O2 = 6beta-hydroxycortisone + oxidized [NADPH--hemoprotein reductase] + H2O + H(+); cortisol + reduced [NADPH--hemoprotein reductase] + O2 = 6beta-hydroxycortisol + oxidized [NADPH--hemoprotein reductase] + H2O + H(+); cholesterol + reduced [NADPH--hemoprotein reductase] + O2 = 25-hydroxycholesterol + oxidized [NADPH--hemoprotein reductase] + H2O + H(+); cholesterol + reduced [NADPH--hemoprotein reductase] + O2 = 4beta-hydroxycholesterol + oxidized [NADPH--hemoprotein reductase] + H2O + H(+); cholesterol + reduced [NADPH--hemoprotein reductase] + O2 = (22R)-hydroxycholesterol + oxidized [NADPH--hemoprotein reductase] + H2O + H(+); cholesterol + reduced [NADPH--hemoprotein reductase] + O2 = (24R)-hydroxycholesterol + oxidized [NADPH--hemoprotein reductase] + H2O + H(+); cholesterol + reduced [NADPH--hemoprotein reductase] + O2 = 26-hydroxycholesterol + oxidized [NADPH--hemoprotein reductase] + H2O + H(+); (9Z,12Z)-octadecadienoate + reduced [NADPH--hemoprotein reductase] + O2 = 11-hydroxy-(9Z,12Z)-octadecadienoate + oxidized [NADPH--hemoprotein reductase] + H2O + H(+); (5Z,8Z,11Z,14Z)-eicosatetraenoate + reduced [NADPH--hemoprotein reductase] + O2 = 7-hydroxy-(5Z,8Z,11Z,14Z)-eicosatetraenoate + oxidized [NADPH--hemoprotein reductase] + H2O + H(+); (5Z,8Z,11Z,14Z)-eicosatetraenoate + reduced [NADPH--hemoprotein reductase] + O2 = 10-hydroxy-(5Z,8Z,11Z,14Z)-eicosatetraenoate + oxidized [NADPH--hemoprotein reductase] + H2O + H(+); (5Z,8Z,11Z,14Z)-eicosatetraenoate + reduced [NADPH--hemoprotein reductase] + O2 = 13-hydroxy-(5Z,8Z,11Z,14Z)-eicosatetraenoate + oxidized [NADPH--hemoprotein reductase] + H2O + H(+); (5Z,8Z,11Z,14Z)-eicosatetraenoate + reduced [NADPH--hemoprotein reductase] + O2 = (14R,15S)-epoxy-(5Z,8Z,11Z)-eicosatrienoate + oxidized [NADPH--hemoprotein reductase] + H2O + H(+); (5Z,8Z,11Z,14Z)-eicosatetraenoate + reduced [NADPH--hemoprotein reductase] + O2 = (14S,15R)-epoxy-(5Z,8Z,11Z)-eicosatrienoate + oxidized [NADPH--hemoprotein reductase] + H2O + H(+); (5Z,8Z,11Z,14Z,17Z)-eicosapentaenoate + reduced [NADPH--hemoprotein reductase] + O2 = (17R,18S)-epoxy-(5Z,8Z,11Z,14Z)-eicosatetraenoate + oxidized [NADPH--hemoprotein reductase] + H2O + H(+); (4Z,7Z,10Z,13Z,16Z,19Z)-docosahexaenoate + reduced [NADPH--hemoprotein reductase] + O2 = (19R,20S)-epoxy-(4Z,7Z,10Z,13Z,16Z)-docosapentaenoate + oxidized [NADPH--hemoprotein reductase] + H2O + H(+); (4Z,7Z,10Z,13Z,16Z,19Z)-docosahexaenoate + reduced [NADPH--hemoprotein reductase] + O2 = (19S,20R)-epoxy-(4Z,7Z,10Z,13Z,16Z)-docosapentaenoate + oxidized [NADPH--hemoprotein reductase] + H2O + H(+); N-(5Z,8Z,11Z,14Z-eicosatetraenoyl)-ethanolamine + reduced [NADPH--hemoprotein reductase] + O2 = N-(8,9-epoxy-5Z,11Z,14Z-eicosatrienoyl)-ethanolamine + oxidized [NADPH--hemoprotein reductase] + H2O + H(+); N-(5Z,8Z,11Z,14Z-eicosatetraenoyl)-ethanolamine + reduced [NADPH--hemoprotein reductase] + O2 = N-(11,12-epoxy-5Z,8Z,14Z-eicosatrienoyl)-ethanolamine + oxidized [NADPH--hemoprotein reductase] + H2O + H(+); N-(5Z,8Z,11Z,14Z-eicosatetraenoyl)-ethanolamine + reduced [NADPH--hemoprotein reductase] + O2 = N-(14,15-epoxy-5Z,8Z,11Z-eicosatrienoyl)-ethanolamine + oxidized [NADPH--hemoprotein reductase] + H2O + H(+); all-trans-retinol + reduced [NADPH--hemoprotein reductase] + O2 = all-trans-retinal + oxidized [NADPH--hemoprotein reductase] + 2 H2O + H(+); all-trans-retinoate + reduced [NADPH--hemoprotein reductase] + O2 = all-trans-4-hydroxyretinoate + oxidized [NADPH--hemoprotein reductase] + H2O + H(+); quinine + reduced [NADPH--hemoprotein reductase] + O2 = 3-hydroxyquinine + oxidized [NADPH--hemoprotein reductase] + H2O + H(+); fenbendazole + reduced [NADPH--hemoprotein reductase] + O2 = fenbendazole S-oxide + oxidized [NADPH--hemoprotein reductase] + H2O + H(+); albendazole + reduced [NADPH--hemoprotein reductase] + O2 = albendazole S-oxide + oxidized [NADPH--hemoprotein reductase] + H2O + H(+); 1,8-cineole + reduced [NADPH--hemoprotein reductase] + O2 = 2-exo-hydroxy-1,8-cineole + oxidized [NADPH--hemoprotein reductase] + H2O + H(+); 1,4-cineole + reduced [NADPH--hemoprotein reductase] + O2 = 2-exo-hydroxy-1,4-cineole + oxidized [NADPH--hemoprotein reductase] + H2O + H(+)
- HTH-type transcriptional regulator PrpR, 1 protein
- 3-oxocholest-4-en-26-oate--CoA ligase (EC 6.2.1.42), 1 protein: (25S)-3-oxocholest-4-en-26-oate + ATP + CoA = (25S)-3-oxocholest-4-en-26-oyl-CoA + AMP + diphosphate
